N-acetylglucosamine-6-phosphate deacetylase (nagA, b0677, UniProt P0AF18); also called GlcNAc 6-P deacetylase

Organism: Escherichia coli K-12 MG1655
EC: 3.5.1.25
Location: Cytoplasmic
General function: Involved in hydrolase activity
Specific function: N-acetyl-D-glucosamine 6-phosphate + H(2)O = D-glucosamine 6-phosphate + acetate

Pathways:
1,6-anhydro-N-acetylmuramic acid recycling (PW002064); Amino sugar and nucleotide sugar metabolism I (PW000886); Amino sugar and nucleotide sugar metabolism II (PW000887); Amino sugar and nucleotide sugar metabolism III (PW000895); Galactose metabolism (PW000821); N-acetylneuraminate and N-acetylmannosamine and N-acetylglucosamine degradation (PW002030); Amino sugar and nucleotide sugar metabolism (ec00520); Galactose metabolism (ec00052)

Reactions:
N-Acetyl-D-Glucosamine 6-Phosphate + Water => Acetic acid + Glucosamine 6-phosphate

Metabolites:
Acetic acid; Glucosamine 6-phosphate; N-Acetyl-D-Glucosamine 6-Phosphate; Water

Gene Ontology:
Function: catalytic activity; hydrolase activity; hydrolase activity, acting on carbon-nitrogen (but not peptide) bonds; hydrolase activity, acting on carbon-nitrogen (but not peptide) bonds, in linear amides; N-acetylglucosamine-6-phosphate deacetylase activity
Process: alcohol metabolic process; amino sugar metabolic process; glucosamine metabolic process; metabolic process; monosaccharide metabolic process; N-acetylglucosamine metabolic process; small molecule metabolic process

References:
PMID 9278503, PMID 16738553, PMID 12813061, PMID 8905232, PMID 2190615, PMID 2668691